Organism: Pseudomonas aeruginosa PAO1
Location: Cytoplasmic
General function: metabolic process
Specific function: catalytic activity

## Reactions
PAMDB001633 => PAMDB000568

## Gene Ontology
Function: catalytic activity
Process: metabolic process

Protein: probable beta-ketoacyl synthase (PA5174)